Caption: Starting from the polymer PO (soluble in organic solvents), nanoparticles are prepared in dichloromethane (NPO, organic pathway), or the polymer is hydrolyzed to its water-soluble analogue (PW) to serve as a precursor for nanoparticle formation in an aqueous solvent (NPW, aqueous pathway). Nanoparticles NPO are also hydrolyzed to render them water soluble (NPOH).
Paper: Biocompatible Single-Chain Polymer Nanoparticles for Drug Delivery—A Dual Approach. A. Pia P. Kröger, et al. ACS Appl Mater Interfaces. 2018 Sep 19;10(37):30946-30951. PMC6148439, S1
Pathway figure: Biocompatible Single-Chain Polymer Nanoparticles for Drug Delivery—A Dual Approach
